Organism: Severe acute respiratory syndrome-related coronavirus
Assembly: Homooligomer

Components:
N (Nucleoprotein, UniProt P59595)

Disease: Severe acute respiratory syndrome (SARS) [EFO:0000694]: A viral respiratory infection caused by the SARS coronavirus. It is transmitted through close person-to-person contact. It is manifested with high fever, headache, dry cough and myalgias. It may progress to pneumonia and cause death.
Reactome: R-COV-9683649, R-COV-9683761, R-COV-9684203, R-COV-9686056, R-COV-9685481
PDB structures: 2jw8, 2gib, 2cjr
Evidence: physical interaction evidence used in manual assertion (ECO:0000353); intact:EBI-7602801
References: PMID 31594639, PMID 18561946, PMID 16627473, PMID 18255185, PMID 17210170, PMID 32589897

Complex: SARS-CoV nucleocapsid complex
Complex Portal accession: CPX-5720

Forms the helical ribonucleocapsid (RNP) of the SARS-CoV coronavirus. Packages the positive strand viral genome RNA and plays a fundamental role during virion assembly through its interactions with the viral genome and membrane protein M (P59596). Recognises and binds to a packaging signal, a cis-regulatory element encoded within the viral RNA. Plays an important role in enhancing the efficiency of subgenomic viral RNA transcription as well as viral replication. Forms viral-like particles (VLPs) together with proteins M, E (P59637) and S (P59594) without the requirement of genomic RNA. Inhibits type I interferon (IFN-beta) activation and downstream innate immune responses.

Properties: Forms homodimers that bind to genomic RNA at multiple sites; the binding strength is enhanced by the multi-valency effect. Both, the N- and the C-terminal domains are necessary for packaging the genomic sequences. Subsequently, the C-terminal domain forms oligomers that drive helical nucleocapsid formation and virion assembly. Phosphorylated on S177.

Gene Ontology: viral RNA genome packaging (GO:0019074); single-stranded RNA binding (GO:0003727); host cell Golgi apparatus (GO:0044177); viral capsid (GO:0019028); negative regulation of interferon-beta production (GO:0032688)